Organism: Homo sapiens

Ligands in cell-cell communication lists:
1. RLN3 (Relaxin-3): listed by Baccin 2019 (via LIANA), CellCall (via LIANA), CellChatDB (via LIANA), CellChatDB v2, CellPhoneDB (via LIANA), CellPhoneDB v5, CellTalkDB, Cellinker (via LIANA), ConnectomeDB2025, Guide to Pharmacology (via LIANA), HPMR (via LIANA), LIANA consensus, NicheNet v1, NicheNet v2, OmniPath ligrecextra, Pavlicev 2017, Ramilowski 2015, connectomeDB2020, iTALK; RLN signalling; secreted signaling; KEGG: hsa04080; Signaling by Relaxin; ligand-receptor; secreted ligand; literature supported; stimulation; PMID 27245781, 14522968, 15367576, 16411781, 22257012, 25761609, 17351017, 24615237, 24641548, 18434306, 20159943
2. INSL5 (Insulin-like peptide INSL5): listed by Baccin 2019 (via LIANA), CellChatDB (via LIANA), CellChatDB v2, CellPhoneDB (via LIANA), CellTalkDB, Cellinker (via LIANA), EMBRACE (via LIANA), Guide to Pharmacology (via LIANA), LIANA consensus, LRdb, NicheNet v1, NicheNet v2, OmniPath ligrecextra, Ramilowski 2015, connectomeDB2020, iTALK; RLN signalling; secreted signaling; KEGG: hsa04080; secreted ligand; literature supported; inhibition; PMID 15525639, 18582868, 25761609
3. RLN2 (Prorelaxin H2): listed by CellPhoneDB (via LIANA), CellPhoneDB v5, CellTalkDB, ConnectomeDB2025, LIANA consensus, NicheNet v2, OmniPath ligrecextra, Pavlicev 2017, connectomeDB2020; Signaling by Relaxin; ligand-receptor; secreted ligand; stimulation; PMID 32103204, 24641548, 16411781, 20159943
4. RLN1 (Prorelaxin H1): listed by CellChatDB (via LIANA), CellChatDB v2, CellPhoneDB v5, LIANA consensus, NeuronChatDB, OmniPath ligrecextra; RLN signalling; secreted signaling; KEGG: hsa04080; Signaling by Relaxin; ligand-receptor; Neuropeptide
5. INSL3 (Insulin-like 3): listed by CellChatDB (via LIANA), CellChatDB v2, ConnectomeDB2025, LIANA consensus, OmniPath ligrecextra; RLN signalling; secreted signaling; KEGG: hsa04080; PMID 16411781
6. (-)-Morphine: listed by MetaLinksDB; metabolite binding; score 382
7. 2-Arachidonyl Glycerol ether: listed by MetaLinksDB; metabolite binding; score 205
8. AGT (Angiotensinogen): listed by NicheNet v1; predicted
9. ANXA1 (Annexin A1): listed by NicheNet v1; predicted
10. APLN (Apelin): listed by NicheNet v1; predicted
11. APP (Amyloid-beta precursor protein): listed by NicheNet v1; predicted
12. Acetaldehyde: listed by MetaLinksDB; metabolite binding; score 322
13. Acetylcholine: listed by MetaLinksDB; metabolite activation; score 921
14. Adenosine: listed by MetaLinksDB; metabolite binding; score 921
15. Alfentanil: listed by MetaLinksDB; metabolite binding; score 273
16. Amitriptyline: listed by MetaLinksDB; metabolite binding; score 286
17. Amoxapine: listed by MetaLinksDB; metabolite binding; score 214
18. Amphetamine: listed by MetaLinksDB; metabolite binding; score 275
19. Anandamide: listed by MetaLinksDB; metabolite binding; score 211
20. C3 (Complement C3): listed by NicheNet v1; predicted
21. C5 (Complement C5): listed by NicheNet v1; predicted
22. CCL19 (C-C motif chemokine 19): listed by NicheNet v1; predicted
23. CCL20 (C-C motif chemokine 20): listed by NicheNet v1; predicted
24. CCL21 (C-C motif chemokine 21): listed by NicheNet v1; predicted
25. CCL25 (C-C motif chemokine 25): listed by NicheNet v1; predicted
26. CCL27 (C-C motif chemokine 27): listed by NicheNet v1; predicted
27. CCL28 (C-C motif chemokine 28): listed by NicheNet v1; predicted
28. CCL5 (C-C motif chemokine 5): listed by NicheNet v1; predicted
29. CORT (Cortistatin): listed by NicheNet v1; predicted
30. CXCL10 (C-X-C motif chemokine 10): listed by NicheNet v1; predicted
31. CXCL11 (C-X-C motif chemokine 11): listed by NicheNet v1; predicted
32. CXCL12 (Stromal cell-derived factor 1): listed by NicheNet v1; predicted
33. CXCL13 (C-X-C motif chemokine 13): listed by NicheNet v1; predicted
34. CXCL16 (C-X-C motif chemokine 16): listed by NicheNet v1; predicted
35. CXCL2 (C-X-C motif chemokine 2): listed by NicheNet v1; predicted
36. CXCL3 (C-X-C motif chemokine 3): listed by NicheNet v1; predicted
37. CXCL5 (C-X-C motif chemokine 5): listed by NicheNet v1; predicted
38. CXCL6 (C-X-C motif chemokine 6): listed by NicheNet v1; predicted
39. CXCL9 (C-X-C motif chemokine 9): listed by NicheNet v1; predicted
40. Carvedilol: listed by MetaLinksDB; metabolite binding; score 274
41. Chlorpromazine: listed by MetaLinksDB; metabolite binding; score 267
42. Ciprofloxacin: listed by MetaLinksDB; metabolite binding; score 282
43. Clenbuterol: listed by MetaLinksDB; metabolite binding; score 276
44. Cyclohexylamine: listed by MetaLinksDB; metabolite binding; score 307
45. D-Mannose: listed by MetaLinksDB; metabolite binding; score 322
46. Desipramine: listed by MetaLinksDB; metabolite binding; score 280
47. Dopamine: listed by MetaLinksDB; metabolite binding; score 925
48. GAL (Galanin peptides): listed by NicheNet v1; predicted
49. Glycine: listed by MetaLinksDB; metabolite binding; score 283
50. HEBP1 (Heme-binding protein 1): listed by NicheNet v1; predicted
51. Histamine: listed by MetaLinksDB; metabolite binding; score 935; metabolite activation
52. KNG1 (Kininogen-1): listed by NicheNet v1; predicted
53. MG(0:0/20:4(5Z,8Z,11Z,14Z)/0:0): listed by MetaLinksDB; metabolite binding; score 910
54. NMS (Neuromedin-S): listed by NicheNet v1; predicted
55. NMU (Neuromedin-U): listed by NicheNet v1; predicted
56. NPB (Neuropeptide B): listed by NicheNet v1; predicted
57. NPW (Neuropeptide W): listed by NicheNet v1; predicted
58. NPY (Pro-neuropeptide Y): listed by NicheNet v1; predicted
59. Norepinephrine: listed by MetaLinksDB; metabolite binding; score 922
60. Nortriptyline: listed by MetaLinksDB; metabolite binding; score 286
61. Oxymetazoline: listed by MetaLinksDB; metabolite binding; score 270
62. PA(16:0/16:0): listed by MetaLinksDB; metabolite binding; score 322
63. PDYN (Proenkephalin-B): listed by NicheNet v1; predicted
64. PE(16:0/16:0): listed by MetaLinksDB; metabolite binding; score 322
65. PENK (Proenkephalin-A): listed by NicheNet v1; predicted
66. PF4 (Platelet factor 4): listed by NicheNet v1; predicted
67. PMCH (Pro-MCH): listed by NicheNet v1; predicted
68. PNOC (Prepronociceptin): listed by NicheNet v1; predicted
69. POMC (Pro-opiomelanocortin): listed by NicheNet v1; predicted
70. PPBP (Platelet basic protein): listed by NicheNet v1; predicted
71. PPY (Pancreatic polypeptide prohormone): listed by NicheNet v1; predicted
72. PYY (Peptide YY): listed by NicheNet v1; predicted
73. Palmitic acid: listed by MetaLinksDB; metabolite binding; score 467; metabolite activation
74. Polyoxyethylene 40 monostearate: listed by MetaLinksDB; metabolite binding; score 287
75. Prazosin: listed by MetaLinksDB; metabolite binding; score 366
76. Prostaglandin E1: listed by MetaLinksDB; metabolite binding; score 271
77. Prostaglandin E2: listed by MetaLinksDB; metabolite binding; score 928
78. Retinal: listed by MetaLinksDB; metabolite binding; score 322
79. SAA1 (Serum amyloid A-1 protein): listed by NicheNet v1; predicted
80. SST (Somatostatin): listed by NicheNet v1; predicted
81. Serotonin: listed by MetaLinksDB; metabolite binding; score 928
82. Tamsulosin: listed by MetaLinksDB; metabolite binding; score 325
83. Thioproperazine: listed by MetaLinksDB; metabolite binding; score 275
84. Thymidine: listed by MetaLinksDB; metabolite binding; score 205
85. Trazodone: listed by MetaLinksDB; metabolite binding; score 209
86. Trehalose: listed by MetaLinksDB; metabolite binding; score 322
87. Valsartan: listed by MetaLinksDB; metabolite binding; score 417; metabolite activation
88. beta-Ionone: listed by MetaLinksDB; metabolite binding; score 322

Receptor: RXFP3
Protein name: Relaxin-3 receptor 1